Organism: Bos taurus
Source: iPTMnet
Note: the organism is that of the substrates

Substrates (phosphorylation sites) (1):
- TNNI3 (troponin I3, cardiac type): S24 (RLIMS-P); S25  (RLIMS-P); PMID 2373082

Enzyme: PRKACA
